Relations of Homo sapiens EXOC7 in Comparative Toxicogenomics Database, through Pathway Commons
Gene-to-gene relations here were derived automatically, often by joining two papers through a shared chemical. They need not mean that one gene acts on the other.

EXOC7 has its expression controlled by INS [PMID 28628672]; NOG [PMID 27188386].
EXOC7 has its state changed by ABCB1 [PMID 25728017, 28903495]; ALAD [PMID 16341691, 19515364, 20510440, 28903495, 30025905, 30081045]; ALDH2 [PMID 28212632, 28903495]; BACH1 [PMID 28903495, 36096218]; GCLM [PMID 25728017, 28903495]; GSTT1 [PMID 25728017, 28903495]; HECTD4 [PMID 28212632, 28903495]; MT2A [PMID 22005883, 28903495]; MYL2 [PMID 28212632, 28903495]; SLC11A2 [PMID 25483413, 28903495]; SLC4A7 [PMID 17687451, 28903495]; STIM1 [PMID 24953315, 28903495]; TRPC1 [PMID 24953315, 28903495]; VDR [PMID 19515364, 20692022, 23433214, 28903495].
EXOC7 is affected by 2,3,7,8-tetrachlorodibenzodioxine [PMID 20106945, 21632981]; 2,4-dibromophenyl 2,4,6-tribromophenyl ether [PMID 31675489]; 2-methylcholine [PMID 21179406]; 3-isobutyl-1-methyl-7H-xanthine [PMID 28628672]; 4,4'-sulfonyldiphenol [PMID 28628672]; CGP 52608 [PMID 28238834]; FR900359 [PMID 37730182]; atrazine [PMID 22378314]; benzo[a]pyrene [PMID 27901495]; bisphenol A [PMID 25047013, 31601247, 31675489]; cadmium dichloride [PMID 25596134]; caffeine [PMID 35688186]; cisplatin [PMID 25596134]; cobalt dichloride [PMID 19376846]; cyclosporin A [PMID 25562108, 25596134]; dexamethasone [PMID 28628672]; dioxygen [PMID 25596134]; dorsomorphin [PMID 27188386]; fulvestrant [PMID 31601247]; hydralazine [PMID 17183730]; ifosfamide [PMID 25596134]; indometacin [PMID 28628672]; ivermectin [PMID 32959892]; lead(0) [PMID 28903495]; methylmercury chloride [PMID 28001369].
EXOC7 is affected by p-chloromercuribenzoic acid [PMID 26272509, 27188386]; sodium arsenite [PMID 30528433]; tert-butyl hydroperoxide [PMID 15336504]; valproic acid [PMID 17183730, 17292431, 23179753, 24935251, 25979313, 26272509 and 2 more].
EXOC7 is in a complex with RORA.